monoterpene epsilon-lactone hydrolase
KEGG reaction R06390

## Equation
(4R,7R)-4-Isopropenyl-7-methyl-2-oxo-oxepanone + H2O <=> (3R)-6-Hydroxy-3-isopropenyl-heptanoate

## Compounds
* H2O (C00001, H2O)
* (4R,7R)-4-Isopropenyl-7-methyl-2-oxo-oxepanone (C11402, C10H16O2)
* (3R)-6-Hydroxy-3-isopropenyl-heptanoate (C11404, C10H18O3)

## Substrate-product pairs
* (4R,7R)-4-Isopropenyl-7-methyl-2-oxo-oxepanone / (3R)-6-Hydroxy-3-isopropenyl-heptanoate (RC01505)

## Pathways
* Limonene degradation (map00903)
* Microbial metabolism in diverse environments (map01120)
* Degradation of aromatic compounds (map01220)

## Enzymes
* monoterpene epsilon-lactone hydrolase (EC 3.1.1.83)

## Orthologs
* epsilon-lactone hydrolase (mlhB, chnC, K14731)

## Cross-references
* RHEA: 32514
